Pathway figure: Mechanistic target of rapamycin (mTOR) signaling pathway
Paper: Targeting mTOR as a Therapeutic Approach in Medulloblastoma. Juncal Aldaregia, et al. Int J Mol Sci. 2018 Jul;19(7):1838. PMC6073374, F1
Text mining of the figure suggests these Homo sapiens genes: FOXO1, FOXO3, FOXO4, FOXO6, DEPTOR, EIF4E, RPTOR

Caption: Mechanistic target of rapamycin (mTOR) signaling pathway. mTOR is part of two different complexes, mTOR complex 1 (mTORC1) and complex 2 (mTORC2). mTORC1 is activated by the phosphatidylinositol 3-kinase (PI3K)/AKT signaling pathway, and its downstream effectors activate cell growth, lipid synthesis, and metabolism, whereas it inhibits the autophagy. This complex can be inhibited by rapamycin. mTORC2 activates AKT, thus activating also mTORC1. Furthermore, mTORC2 activates the metabolism, cytoskeletal organization, and cell survival.
